Organism: Hapalochlaena maculosa (Southern blue-ringed octopus) (Octopus maculosus)

Member: Cytochrome c oxidase subunit 1, gene COI, UniProt Q9ZZ08, EC 7.1.1.9
  4 Fe(II)-[cytochrome c] + O2 + 8 H(+)(in) => 4 Fe(III)-[cytochrome c] + 2 H2O + 4 H(+)(out) [RHEA:11436]
  Cofactors: heme, Cu cation
  Location: Mitochondrion inner membrane; Multi-pass membrane protein
  Evidence for the pathway: by similarity

Pathway: oxidative phosphorylation (energy metabolism) in Hapalochlaena maculosa (Southern blue-ringed octopus) (Octopus maculosus).
